MNXR101087: Lipoteichoic acid synthesis n24 unliked D alanine substituted

Reaction: 2400 CMP + 2400 diphosphate + Lipoteichoic acid n24 linked D alanine substituted + 2400 AMP = 2400 D-alanine + Diglucosyl 1 2 diacylglycerol + 2400 ATP + 2400 CDP-glycerol + 2400 H2O
Not balanced or not checked.
Compounds:
- CMP (MNXM1103302; chebi:60377), C9H12N3O8P, charge -2, SMILES NC1=NC(=O)N([C@@H]2O[C@H](COP(=O)([O-])[O-])[C@@H](O)[C@H]2O)C=C1
- diphosphate (MNXM11; chebi:33019), HO7P2, charge -3, SMILES [H]OP(=O)([O-])OP(=O)([O-])[O-]
- Lipoteichoic acid n24 linked D alanine substituted (MNXM164887; biggM:lipo3_24_BS)
- AMP (MNXM728294; chebi:456215), C10H12N5O7P, charge -2, SMILES NC1=NC=NC2=C1N=CN2[C@@H]1O[C@H](COP(=O)([O-])[O-])[C@@H](O)[C@H]1O
- D-alanine (MNXM1105731; chebi:57416), C3H7NO2, charge 0, SMILES C[C@@H]([NH3+])C(=O)[O-]
- Diglucosyl 1 2 diacylglycerol (MNXM162834; biggM:d12dg_BS)
- ATP (MNXM3; chebi:30616), C10H12N5O13P3, charge -4, SMILES NC1=NC=NC2=C1N=CN2[C@@H]1O[C@H](COP(=O)([O-])OP(=O)([O-])OP(=O)([O-])[O-])[C@@H](O)[C@H]1O
- CDP-glycerol (MNXM740148; chebi:58311), C12H19N3O13P2, charge -2, SMILES NC1=NC(=O)N([C@@H]2O[C@H](COP(=O)([O-])OP(=O)([O-])OC[C@H](O)CO)[C@@H](O)[C@H]2O)C=C1
- H2O (WATER; mnx:WATER), H2O, charge 0, SMILES [H]O[H]

The same reaction in each source database:
- BiGG LIPO3S24_BS (Lipoteichoic acid synthesis n24 unliked D alanine substituted): 2400 AMP C10H12N5O7P + 2400 CMP C9H12N3O8P + 4800 H+ + 2400 Diphosphate + Lipoteichoic acid  n24   linked  D alanine substituted C19036H39872N2400O18300P2400 = 2400 D-Alanine + 2400 ATP C10H12N5O13P3 + 2400 H2O H2O + 2400 CDPglycerol C12H19N3O13P2 + Diglucosyl 1 2 diacylglycerol C4636H8672O1500
